Organism: Mus musculus
Source: miRTarBase
Content: experimentally tested microRNA to target interactions; genes are those of the organism named

Weak evidence from HITS-CLIP聽, PMID 24038734 (1):
Tnfrsf10b

microRNA: hsa-miR-4757-5p
